MNXR174488: mitochondrial intermediate precursor-processing proteinase

Reaction: a mature protein (MNXM12219) + an octapeptide (MNXM97911) = mitochondrial-intermediate-protein (MNXM19394)
Not balanced or not checked.
Compounds:
- a mature protein (MNXM12219; metacycM:mature-protein)
- an octapeptide (MNXM97911; metacycM:Octapeptides)
- mitochondrial-intermediate-protein (MNXM19394; seedM:cpd28520)
EC numbers: 3.4.24.59 (mitochondrial intermediate peptidase)

The same reaction in each source database:
- ModelSEED rxn18151 (mitochondrial intermediate precursor-processing proteinase; 3.4.24.59-RXN.c; MIP; intermediate peptidase; intermediate precursor-processing proteinase): mitochondrial-intermediate-protein = Octapeptides + mature-protein
